Pathway: pyridoxine 5'-phosphate biosynthesis
Organism: Pseudomonas savastanoi pv. phaseolicola (strain 1448A / Race 6) (Pseudomonas syringae pv. phaseolicola (strain 1448A / Race 6))

Class: Cofactor biosynthesis

Sub-pathway: pyridoxine 5'-phosphate from D-erythrose 4-phosphate
Step 2 of 5: Erythronate-4-phosphate dehydrogenase, gene pdxB (PSPPH_1788), UniProt Q48KQ3, EC 1.1.1.290
  4-phospho-D-erythronate + NAD(+) = (R)-3-hydroxy-2-oxo-4-phosphooxybutanoate + NADH + H(+) [RHEA:18829]
  Location: Cytoplasm
  Function: Catalyzes the oxidation of erythronate-4-phosphate to 3-hydroxy-2-oxo-4-phosphonooxybutanoate.
  Evidence for the pathway: by sequence model
Step 5 of 5: Pyridoxine 5'-phosphate synthase, gene pdxJ (PSPPH_3945), UniProt Q48EV6, EC 2.6.99.2
  3-amino-2-oxopropyl phosphate + 1-deoxy-D-xylulose 5-phosphate = pyridoxine 5'-phosphate + phosphate + 2 H2O + H(+) [RHEA:15265]
  Location: Cytoplasm
  Function: Catalyzes the complicated ring closure reaction between the two acyclic compounds 1-deoxy-D-xylulose-5-phosphate (DXP) and 3-amino-2-oxopropyl phosphate (1-amino-acetone-3-phosphate or AAP) to form pyridoxine 5'-phosphate (PNP) and inorganic phosphate.
  Evidence for the pathway: by sequence model
